FAF2
Type: protein
Organism: Homo sapiens
Identifier: Q96CS3
Protein name: FAS-associated factor 2

Curated causal relations that act on it:
- SMURF1 (E3 ubiquitin-protein ligase SMURF1) acts, with unknown effect, on FAF2 by ubiquitination.
  Evidence (PMID 20804422; in vitro): Recombinant proteins were used to profile substrate ubiquitination by the Smurf1 ubiquitin ligase on a global scale using protein microarrays. T Proteins ubiquitinated on the protein microarray were confirmed as potential substrates of the Smurf1 activity using an off chip in vitro ubiquitination assay.